2,4-Dichlorophenoxyacetic Acid (part 1 of 2)
Mus musculus, Comparative Toxicogenomics Database, MeSH D015084

2,4-Dichlorophenoxyacetic Acid results in increased expression of protein:
- Ccl11, Ccl2, Ccl4, Il4, Il5, Il6 (PMID 19467290)
- Casp3, Casp8, Fadd, Fas, Fasl (PMID 36214342)
- Il18, Il1b, Nlrp3, Sqstm1, Tnf (PMID 35099110)
- Cdk6, Itgb1, Nfkb1, Trp53 (PMID 33865415)
- Axin2 (PMID 34463001)

2,4-Dichlorophenoxyacetic Acid results in increased expression of mRNA:
- Cdk6, Itgb1, Nfkb1, Trp53 (PMID 33865415)
- Il18, Il1b, Nlrp3, Sqstm1 (PMID 35099110)
- Ddit3, Srxn1 (PMID 34626751)
- Abcb4 (PMID 9210621)
- Axin2 (PMID 34463001)

2,4-Dichlorophenoxyacetic Acid results in increased expression of:
- Ifng, Il2, Il2ra, Tnf (PMID 20728597)

2,4-Dichlorophenoxyacetic Acid results in decreased expression of protein:
- Apaf1 (PMID 33865415)
- Becn1 (PMID 35099110)
- Pcna (PMID 37615203)

2,4-Dichlorophenoxyacetic Acid results in increased activity of protein:
- Crat, Ephx2 (PMID 1755024)
- Ephx1 (PMID 3032197)

2,4-Dichlorophenoxyacetic Acid results in decreased expression of mRNA:
- Apaf1 (PMID 33865415)
- Map1lc3b (PMID 35099110)

2,4-Dichlorophenoxyacetic Acid results in increased expression of protein modified form:
- Casp3, Casp8 (PMID 36214342)

2,4-Dichlorophenoxyacetic Acid results in decreased activity of protein:
- Gpx1, Sod1 (PMID 35099110)

2,4-Dichlorophenoxyacetic Acid results in decreased expression of:
- Hmgcr, Hmgcs1 (PMID 26838045)

2,4-Dichlorophenoxyacetic Acid results in increased cleavage of protein:
- Casp1 (PMID 35099110)

2,4-Dichlorophenoxyacetic Acid affects the expression of mRNA:
- Cyp17a1 (PMID 26838045)

2,4-Dichlorophenoxyacetic Acid results in increased secretion of protein:
- Il4 (PMID 19467290)

2,4-Dichlorophenoxyacetic Acid results in decreased secretion of protein:
- Inhbb (PMID 36214342)

2,4-Dichlorophenoxyacetic Acid affects the localization of protein:
- Map1lc3b (PMID 35099110)

2,4-Dichlorophenoxyacetic Acid results in decreased methylation of promoter:
- Myc (PMID 11857776)

Interactions in context:
- [lard co-treated with Cholesterol, Dietary co-treated with Dietary Sucrose co-treated with Fructose co-treated with Glucose co-treated with 2,4-Dichlorophenoxyacetic Acid] results in increased expression of ABCB4 mRNA (PMID 37567420)
- [lard co-treated with Cholesterol, Dietary co-treated with Dietary Sucrose co-treated with Fructose co-treated with Glucose co-treated with 2,4-Dichlorophenoxyacetic Acid] results in increased expression of ACOT1 mRNA (PMID 37567420)
- [lard co-treated with Cholesterol, Dietary co-treated with Dietary Sucrose co-treated with Fructose co-treated with Glucose co-treated with 2,4-Dichlorophenoxyacetic Acid] results in decreased expression of ADGRF4 mRNA (PMID 37567420)
- [lard co-treated with Cholesterol, Dietary co-treated with Dietary Sucrose co-treated with Fructose co-treated with Glucose co-treated with 2,4-Dichlorophenoxyacetic Acid] results in increased expression of ALDH1L2 mRNA (PMID 37567420)
- [lard co-treated with Cholesterol, Dietary co-treated with Dietary Sucrose co-treated with Fructose co-treated with Glucose co-treated with 2,4-Dichlorophenoxyacetic Acid] results in decreased expression of ALDH3B3 mRNA (PMID 37567420)
- [lard co-treated with Cholesterol, Dietary co-treated with Dietary Sucrose co-treated with Fructose co-treated with Glucose co-treated with 2,4-Dichlorophenoxyacetic Acid] results in decreased expression of ALPK3 mRNA (PMID 37567420)
- [lard co-treated with Cholesterol, Dietary co-treated with Dietary Sucrose co-treated with Fructose co-treated with Glucose co-treated with 2,4-Dichlorophenoxyacetic Acid] results in decreased expression of AOC1 mRNA (PMID 37567420)
- [Lipopolysaccharides co-treated with 2,4-Dichlorophenoxyacetic Acid] results in decreased expression of APAF1 mRNA (PMID 33865415)
- [Lipopolysaccharides co-treated with 2,4-Dichlorophenoxyacetic Acid] results in decreased expression of APAF1 protein (PMID 33865415)
- [lard co-treated with Cholesterol, Dietary co-treated with Dietary Sucrose co-treated with Fructose co-treated with Glucose co-treated with 2,4-Dichlorophenoxyacetic Acid] results in increased expression of APOL7E mRNA (PMID 37567420)
- [2,4-Dichlorophenoxyacetic Acid co-treated with Glyphosate co-treated with lard co-treated with Cholesterol co-treated with Glucose co-treated with Sucrose co-treated with Fructose] results in decreased expression of AR protein (PMID 37615203)
- [Sucrose co-treated with Dietary Fats co-treated with 2,4-Dichlorophenoxyacetic Acid] results in increased expression of AR mRNA (PMID 37516258)
- [lard co-treated with Cholesterol, Dietary co-treated with Dietary Sucrose co-treated with Fructose co-treated with Glucose co-treated with 2,4-Dichlorophenoxyacetic Acid] results in decreased expression of ARHGAP33OS mRNA (PMID 37567420)
- [lard co-treated with Cholesterol, Dietary co-treated with Dietary Sucrose co-treated with Fructose co-treated with Glucose co-treated with 2,4-Dichlorophenoxyacetic Acid] results in increased expression of ART2B mRNA (PMID 37567420)
- [lard co-treated with Cholesterol, Dietary co-treated with Dietary Sucrose co-treated with Fructose co-treated with Glucose co-treated with 2,4-Dichlorophenoxyacetic Acid] results in decreased expression of ASPG mRNA (PMID 37567420)
- [Lipopolysaccharides co-treated with 2,4-Dichlorophenoxyacetic Acid] results in increased expression of AXIN2 mRNA (PMID 34463001)
- lycium barbarum polysaccharide inhibits the reaction [2,4-Dichlorophenoxyacetic Acid results in decreased expression of BECN1 protein] (PMID 35099110)
- NLRP3 protein promotes the reaction [2,4-Dichlorophenoxyacetic Acid results in decreased expression of BECN1 mRNA] (PMID 35099110)
- NLRP3 protein promotes the reaction [2,4-Dichlorophenoxyacetic Acid results in decreased expression of BECN1 protein] (PMID 35099110)
- [lard co-treated with Cholesterol, Dietary co-treated with Dietary Sucrose co-treated with Fructose co-treated with Glucose co-treated with 2,4-Dichlorophenoxyacetic Acid] results in increased expression of CACNA1S mRNA (PMID 37567420)
- lycium barbarum polysaccharide inhibits the reaction [2,4-Dichlorophenoxyacetic Acid results in increased cleavage of CASP1 protein] (PMID 35099110)
- 2,4-Dichlorophenoxyacetic Acid inhibits the reaction [[Sucrose co-treated with Dietary Fats] results in increased expression of CASP3 mRNA] (PMID 37516258)
- FAS protein promotes the reaction [2,4-Dichlorophenoxyacetic Acid results in increased expression of CASP3 protein] (PMID 36214342)
- FAS protein promotes the reaction [2,4-Dichlorophenoxyacetic Acid results in increased expression of CASP3 protein modified form] (PMID 36214342)
- lycium barbarum polysaccharide inhibits the reaction [2,4-Dichlorophenoxyacetic Acid results in increased expression of CASP3 protein] (PMID 36214342)
- lycium barbarum polysaccharide inhibits the reaction [2,4-Dichlorophenoxyacetic Acid results in increased expression of CASP3 protein modified form] (PMID 36214342)
- FAS protein promotes the reaction [2,4-Dichlorophenoxyacetic Acid results in increased expression of CASP8 protein] (PMID 36214342)
- FAS protein promotes the reaction [2,4-Dichlorophenoxyacetic Acid results in increased expression of CASP8 protein modified form] (PMID 36214342)
- lycium barbarum polysaccharide inhibits the reaction [2,4-Dichlorophenoxyacetic Acid results in increased expression of CASP8 protein] (PMID 36214342)
- lycium barbarum polysaccharide inhibits the reaction [2,4-Dichlorophenoxyacetic Acid results in increased expression of CASP8 protein modified form] (PMID 36214342)
- 2,4-Dichlorophenoxyacetic Acid inhibits the reaction [[Sucrose co-treated with Dietary Fats] results in increased expression of CAT mRNA] (PMID 37516258)
- [lard co-treated with Cholesterol, Dietary co-treated with Dietary Sucrose co-treated with Fructose co-treated with Glucose co-treated with 2,4-Dichlorophenoxyacetic Acid] results in increased expression of CD209F mRNA (PMID 37567420)
- [lard co-treated with Cholesterol, Dietary co-treated with Dietary Sucrose co-treated with Fructose co-treated with Glucose co-treated with 2,4-Dichlorophenoxyacetic Acid] results in increased expression of CD40LG mRNA (PMID 37567420)
- [lard co-treated with Cholesterol, Dietary co-treated with Dietary Sucrose co-treated with Fructose co-treated with Glucose co-treated with 2,4-Dichlorophenoxyacetic Acid] results in increased expression of CD5 mRNA (PMID 37567420)
- [Lipopolysaccharides co-treated with 2,4-Dichlorophenoxyacetic Acid] results in increased expression of CDK6 mRNA (PMID 33865415)
- [Lipopolysaccharides co-treated with 2,4-Dichlorophenoxyacetic Acid] results in increased expression of CDK6 protein (PMID 33865415)
- [lard co-treated with Cholesterol, Dietary co-treated with Dietary Sucrose co-treated with Fructose co-treated with Glucose co-treated with 2,4-Dichlorophenoxyacetic Acid] results in increased expression of CEACAM3 mRNA (PMID 37567420)
- [lard co-treated with Cholesterol, Dietary co-treated with Dietary Sucrose co-treated with Fructose co-treated with Glucose co-treated with 2,4-Dichlorophenoxyacetic Acid] results in decreased expression of CELSR3 mRNA (PMID 37567420)
- [lard co-treated with Cholesterol, Dietary co-treated with Dietary Sucrose co-treated with Fructose co-treated with Glucose co-treated with 2,4-Dichlorophenoxyacetic Acid] results in increased expression of CES1G mRNA (PMID 37567420)
- [lard co-treated with Cholesterol, Dietary co-treated with Dietary Sucrose co-treated with Fructose co-treated with Glucose co-treated with 2,4-Dichlorophenoxyacetic Acid] results in decreased expression of CIMAP1C mRNA (PMID 37567420)
- [lard co-treated with Cholesterol, Dietary co-treated with Dietary Sucrose co-treated with Fructose co-treated with Glucose co-treated with 2,4-Dichlorophenoxyacetic Acid] results in increased expression of CNTNAP2 mRNA (PMID 37567420)
- [lard co-treated with Cholesterol, Dietary co-treated with Dietary Sucrose co-treated with Fructose co-treated with Glucose co-treated with 2,4-Dichlorophenoxyacetic Acid] results in increased expression of COL6A5 mRNA (PMID 37567420)
- [lard co-treated with Cholesterol, Dietary co-treated with Dietary Sucrose co-treated with Fructose co-treated with Glucose co-treated with 2,4-Dichlorophenoxyacetic Acid] results in increased expression of COL6A6 mRNA (PMID 37567420)
- [lard co-treated with Cholesterol, Dietary co-treated with Dietary Sucrose co-treated with Fructose co-treated with Glucose co-treated with 2,4-Dichlorophenoxyacetic Acid] results in increased expression of CREB3L3 mRNA (PMID 37567420)
- [lard co-treated with Cholesterol, Dietary co-treated with Dietary Sucrose co-treated with Fructose co-treated with Glucose co-treated with 2,4-Dichlorophenoxyacetic Acid] results in decreased expression of CST6 mRNA (PMID 37567420)
- [lard co-treated with Cholesterol, Dietary co-treated with Dietary Sucrose co-treated with Fructose co-treated with Glucose co-treated with 2,4-Dichlorophenoxyacetic Acid] results in increased expression of CYP26B1 mRNA (PMID 37567420)
- [lard co-treated with Cholesterol, Dietary co-treated with Dietary Sucrose co-treated with Fructose co-treated with Glucose co-treated with 2,4-Dichlorophenoxyacetic Acid] results in decreased expression of CYP2D10 mRNA (PMID 37567420)
- [lard co-treated with Cholesterol, Dietary co-treated with Dietary Sucrose co-treated with Fructose co-treated with Glucose co-treated with 2,4-Dichlorophenoxyacetic Acid] results in decreased expression of CYP2J15-PS mRNA (PMID 37567420)
- [lard co-treated with Cholesterol, Dietary co-treated with Dietary Sucrose co-treated with Fructose co-treated with Glucose co-treated with 2,4-Dichlorophenoxyacetic Acid] results in increased expression of CYP4A14 mRNA (PMID 37567420)
- [lard co-treated with Cholesterol, Dietary co-treated with Dietary Sucrose co-treated with Fructose co-treated with Glucose co-treated with 2,4-Dichlorophenoxyacetic Acid] results in decreased expression of D5ERTD605E mRNA (PMID 37567420)
- [lard co-treated with Cholesterol, Dietary co-treated with Dietary Sucrose co-treated with Fructose co-treated with Glucose co-treated with 2,4-Dichlorophenoxyacetic Acid] results in decreased expression of DBP mRNA (PMID 37567420)
- 2,4-Dichlorophenoxyacetic Acid inhibits the reaction [[Sucrose co-treated with Dietary Fats] results in increased expression of DICER1 mRNA] (PMID 37516258)
- 2,4-Dichlorophenoxyacetic Acid inhibits the reaction [[Sucrose co-treated with Dietary Fats] results in increased expression of DNMT1 mRNA] (PMID 37516258)
- [lard co-treated with Cholesterol, Dietary co-treated with Dietary Sucrose co-treated with Fructose co-treated with Glucose co-treated with 2,4-Dichlorophenoxyacetic Acid] results in decreased expression of DOK7 mRNA (PMID 37567420)
- 2,4-Dichlorophenoxyacetic Acid inhibits the reaction [[Sucrose co-treated with Dietary Fats] results in increased expression of DROSHA mRNA] (PMID 37516258)
- [lard co-treated with Cholesterol, Dietary co-treated with Dietary Sucrose co-treated with Fructose co-treated with Glucose co-treated with 2,4-Dichlorophenoxyacetic Acid] results in increased expression of DUSP5 mRNA (PMID 37567420)
- FAS protein promotes the reaction [2,4-Dichlorophenoxyacetic Acid results in increased expression of FADD protein] (PMID 36214342)
- lycium barbarum polysaccharide inhibits the reaction [2,4-Dichlorophenoxyacetic Acid results in increased expression of FADD protein] (PMID 36214342)
- [lard co-treated with Cholesterol, Dietary co-treated with Dietary Sucrose co-treated with Fructose co-treated with Glucose co-treated with 2,4-Dichlorophenoxyacetic Acid] results in increased expression of FAM163A mRNA (PMID 37567420)
- FAS protein promotes the reaction [2,4-Dichlorophenoxyacetic Acid results in decreased secretion of INHBB protein] (PMID 36214342)
- FAS protein promotes the reaction [2,4-Dichlorophenoxyacetic Acid results in increased expression of FASL protein] (PMID 36214342)
- FAS protein results in increased susceptibility to 2,4-Dichlorophenoxyacetic Acid (PMID 36214342)
- lycium barbarum polysaccharide inhibits the reaction [2,4-Dichlorophenoxyacetic Acid results in increased expression of FAS protein] (PMID 36214342)
- lycium barbarum polysaccharide inhibits the reaction [2,4-Dichlorophenoxyacetic Acid results in increased expression of FASL protein] (PMID 36214342)
- [lard co-treated with Cholesterol, Dietary co-treated with Dietary Sucrose co-treated with Fructose co-treated with Glucose co-treated with 2,4-Dichlorophenoxyacetic Acid] results in increased expression of FBXO48 mRNA (PMID 37567420)
- [lard co-treated with Cholesterol, Dietary co-treated with Dietary Sucrose co-treated with Fructose co-treated with Glucose co-treated with 2,4-Dichlorophenoxyacetic Acid] results in decreased expression of FENDRR mRNA (PMID 37567420)
- [lard co-treated with Cholesterol, Dietary co-treated with Dietary Sucrose co-treated with Fructose co-treated with Glucose co-treated with 2,4-Dichlorophenoxyacetic Acid] results in increased expression of FFAR3 mRNA (PMID 37567420)
- [lard co-treated with Cholesterol, Dietary co-treated with Dietary Sucrose co-treated with Fructose co-treated with Glucose co-treated with 2,4-Dichlorophenoxyacetic Acid] results in decreased expression of FHAD1 mRNA (PMID 37567420)
- [lard co-treated with Cholesterol, Dietary co-treated with Dietary Sucrose co-treated with Fructose co-treated with Glucose co-treated with 2,4-Dichlorophenoxyacetic Acid] results in decreased expression of FLG mRNA (PMID 37567420)
- [lard co-treated with Cholesterol, Dietary co-treated with Dietary Sucrose co-treated with Fructose co-treated with Glucose co-treated with 2,4-Dichlorophenoxyacetic Acid] results in decreased expression of GALNT16 mRNA (PMID 37567420)
- [lard co-treated with Cholesterol, Dietary co-treated with Dietary Sucrose co-treated with Fructose co-treated with Glucose co-treated with 2,4-Dichlorophenoxyacetic Acid] results in increased expression of GALNT2 mRNA (PMID 37567420)
- [lard co-treated with Cholesterol, Dietary co-treated with Dietary Sucrose co-treated with Fructose co-treated with Glucose co-treated with 2,4-Dichlorophenoxyacetic Acid] results in increased expression of GCSAM mRNA (PMID 37567420)
- [lard co-treated with Cholesterol, Dietary co-treated with Dietary Sucrose co-treated with Fructose co-treated with Glucose co-treated with 2,4-Dichlorophenoxyacetic Acid] results in decreased expression of GLI2 mRNA (PMID 37567420)
- [lard co-treated with Cholesterol, Dietary co-treated with Dietary Sucrose co-treated with Fructose co-treated with Glucose co-treated with 2,4-Dichlorophenoxyacetic Acid] results in increased expression of GNA15 mRNA (PMID 37567420)
- [lard co-treated with Cholesterol, Dietary co-treated with Dietary Sucrose co-treated with Fructose co-treated with Glucose co-treated with 2,4-Dichlorophenoxyacetic Acid] results in decreased expression of GOLT1A mRNA (PMID 37567420)
- [lard co-treated with Cholesterol, Dietary co-treated with Dietary Sucrose co-treated with Fructose co-treated with Glucose co-treated with 2,4-Dichlorophenoxyacetic Acid] results in decreased expression of GP5 mRNA (PMID 37567420)
- [lard co-treated with Cholesterol, Dietary co-treated with Dietary Sucrose co-treated with Fructose co-treated with Glucose co-treated with 2,4-Dichlorophenoxyacetic Acid] results in increased expression of GP6 mRNA (PMID 37567420)
- [lard co-treated with Cholesterol, Dietary co-treated with Dietary Sucrose co-treated with Fructose co-treated with Glucose co-treated with 2,4-Dichlorophenoxyacetic Acid] results in decreased expression of GPR151 mRNA (PMID 37567420)
- [lard co-treated with Cholesterol, Dietary co-treated with Dietary Sucrose co-treated with Fructose co-treated with Glucose co-treated with 2,4-Dichlorophenoxyacetic Acid] results in increased expression of GPR171 mRNA (PMID 37567420)
- 2,4-Dichlorophenoxyacetic Acid inhibits the reaction [[Sucrose co-treated with Dietary Fats] results in increased expression of GSR mRNA] (PMID 37516258)
- [lard co-treated with Cholesterol, Dietary co-treated with Dietary Sucrose co-treated with Fructose co-treated with Glucose co-treated with 2,4-Dichlorophenoxyacetic Acid] results in decreased expression of GSSOS1 mRNA (PMID 37567420)
- [lard co-treated with Cholesterol, Dietary co-treated with Dietary Sucrose co-treated with Fructose co-treated with Glucose co-treated with 2,4-Dichlorophenoxyacetic Acid] results in decreased expression of GUCY2E mRNA (PMID 37567420)
- [lard co-treated with Cholesterol, Dietary co-treated with Dietary Sucrose co-treated with Fructose co-treated with Glucose co-treated with 2,4-Dichlorophenoxyacetic Acid] results in increased expression of HAMP mRNA (PMID 37567420)
- [lard co-treated with Cholesterol, Dietary co-treated with Dietary Sucrose co-treated with Fructose co-treated with Glucose co-treated with 2,4-Dichlorophenoxyacetic Acid] results in increased expression of HAPLN1 mRNA (PMID 37567420)
- [lard co-treated with Cholesterol, Dietary co-treated with Dietary Sucrose co-treated with Fructose co-treated with Glucose co-treated with 2,4-Dichlorophenoxyacetic Acid] results in decreased expression of HCRT mRNA (PMID 37567420)
- [lard co-treated with Cholesterol, Dietary co-treated with Dietary Sucrose co-treated with Fructose co-treated with Glucose co-treated with 2,4-Dichlorophenoxyacetic Acid] results in increased expression of HHIPL1 mRNA (PMID 37567420)
- [lard co-treated with Cholesterol, Dietary co-treated with Dietary Sucrose co-treated with Fructose co-treated with Glucose co-treated with 2,4-Dichlorophenoxyacetic Acid] results in increased expression of HMOX1 mRNA (PMID 37567420)
- [lard co-treated with Cholesterol, Dietary co-treated with Dietary Sucrose co-treated with Fructose co-treated with Glucose co-treated with 2,4-Dichlorophenoxyacetic Acid] results in decreased expression of HSF2BP mRNA (PMID 37567420)
- [lard co-treated with Cholesterol, Dietary co-treated with Dietary Sucrose co-treated with Fructose co-treated with Glucose co-treated with 2,4-Dichlorophenoxyacetic Acid] results in increased expression of IGFN1 mRNA (PMID 37567420)
- [lard co-treated with Cholesterol, Dietary co-treated with Dietary Sucrose co-treated with Fructose co-treated with Glucose co-treated with 2,4-Dichlorophenoxyacetic Acid] results in increased expression of IGHV10-1 mRNA (PMID 37567420)
- [lard co-treated with Cholesterol, Dietary co-treated with Dietary Sucrose co-treated with Fructose co-treated with Glucose co-treated with 2,4-Dichlorophenoxyacetic Acid] results in increased expression of IGHV1-58 mRNA (PMID 37567420)
- [lard co-treated with Cholesterol, Dietary co-treated with Dietary Sucrose co-treated with Fructose co-treated with Glucose co-treated with 2,4-Dichlorophenoxyacetic Acid] results in increased expression of IGHV1-80 mRNA (PMID 37567420)
- [lard co-treated with Cholesterol, Dietary co-treated with Dietary Sucrose co-treated with Fructose co-treated with Glucose co-treated with 2,4-Dichlorophenoxyacetic Acid] results in increased expression of IGHV5-9-1 mRNA (PMID 37567420)
- [lard co-treated with Cholesterol, Dietary co-treated with Dietary Sucrose co-treated with Fructose co-treated with Glucose co-treated with 2,4-Dichlorophenoxyacetic Acid] results in increased expression of IGHV7-1 mRNA (PMID 37567420)
- [lard co-treated with Cholesterol, Dietary co-treated with Dietary Sucrose co-treated with Fructose co-treated with Glucose co-treated with 2,4-Dichlorophenoxyacetic Acid] results in decreased expression of IGKV1-133 mRNA (PMID 37567420)
- [lard co-treated with Cholesterol, Dietary co-treated with Dietary Sucrose co-treated with Fructose co-treated with Glucose co-treated with 2,4-Dichlorophenoxyacetic Acid] results in increased expression of IGKV15-103 mRNA (PMID 37567420)
- [lard co-treated with Cholesterol, Dietary co-treated with Dietary Sucrose co-treated with Fructose co-treated with Glucose co-treated with 2,4-Dichlorophenoxyacetic Acid] results in increased expression of IGKV1-88 mRNA (PMID 37567420)
- [lard co-treated with Cholesterol, Dietary co-treated with Dietary Sucrose co-treated with Fructose co-treated with Glucose co-treated with 2,4-Dichlorophenoxyacetic Acid] results in increased expression of IGKV4-86 mRNA (PMID 37567420)
- [lard co-treated with Cholesterol, Dietary co-treated with Dietary Sucrose co-treated with Fructose co-treated with Glucose co-treated with 2,4-Dichlorophenoxyacetic Acid] results in increased expression of IGKV5-45 mRNA (PMID 37567420)
- [lard co-treated with Cholesterol, Dietary co-treated with Dietary Sucrose co-treated with Fructose co-treated with Glucose co-treated with 2,4-Dichlorophenoxyacetic Acid] results in increased expression of IGKV6-32 mRNA (PMID 37567420)
- [lard co-treated with Cholesterol, Dietary co-treated with Dietary Sucrose co-treated with Fructose co-treated with Glucose co-treated with 2,4-Dichlorophenoxyacetic Acid] results in increased expression of IGKV8-24 mRNA (PMID 37567420)
- [lard co-treated with Cholesterol, Dietary co-treated with Dietary Sucrose co-treated with Fructose co-treated with Glucose co-treated with 2,4-Dichlorophenoxyacetic Acid] results in increased expression of IIGP1 mRNA (PMID 37567420)
- 2,4-Dichlorophenoxyacetic Acid inhibits the reaction [[Sucrose co-treated with Dietary Fats] results in increased expression of IL10 mRNA] (PMID 37516258)
- [lard co-treated with Cholesterol, Dietary co-treated with Dietary Sucrose co-treated with Fructose co-treated with Glucose co-treated with 2,4-Dichlorophenoxyacetic Acid] results in increased expression of IL12B mRNA (PMID 37567420)
- lycium barbarum polysaccharide inhibits the reaction [2,4-Dichlorophenoxyacetic Acid results in increased expression of IL18 mRNA] (PMID 35099110)
- lycium barbarum polysaccharide inhibits the reaction [2,4-Dichlorophenoxyacetic Acid results in increased expression of IL18 protein] (PMID 35099110)
- NLRP3 protein promotes the reaction [2,4-Dichlorophenoxyacetic Acid results in increased expression of IL18 mRNA] (PMID 35099110)
- NLRP3 protein promotes the reaction [2,4-Dichlorophenoxyacetic Acid results in increased expression of IL18 protein] (PMID 35099110)
- lycium barbarum polysaccharide inhibits the reaction [2,4-Dichlorophenoxyacetic Acid results in increased expression of IL1B mRNA] (PMID 35099110)
- lycium barbarum polysaccharide inhibits the reaction [2,4-Dichlorophenoxyacetic Acid results in increased expression of IL1B protein] (PMID 35099110)
- NLRP3 protein promotes the reaction [2,4-Dichlorophenoxyacetic Acid results in increased expression of IL1B mRNA] (PMID 35099110)
- NLRP3 protein promotes the reaction [2,4-Dichlorophenoxyacetic Acid results in increased expression of IL1B protein] (PMID 35099110)
- 2,4-Dichlorophenoxyacetic Acid inhibits the reaction [[Sucrose co-treated with Dietary Fats] results in increased expression of IL6 mRNA] (PMID 37516258)
- lycium barbarum polysaccharide inhibits the reaction [2,4-Dichlorophenoxyacetic Acid results in increased expression of IL6 protein] (PMID 35099110)
- lycium barbarum polysaccharide inhibits the reaction [2,4-Dichlorophenoxyacetic Acid results in decreased secretion of INHBB protein] (PMID 36214342)
- [lard co-treated with Cholesterol, Dietary co-treated with Dietary Sucrose co-treated with Fructose co-treated with Glucose co-treated with 2,4-Dichlorophenoxyacetic Acid] results in decreased expression of ISLR2 mRNA (PMID 37567420)
- [lard co-treated with Cholesterol, Dietary co-treated with Dietary Sucrose co-treated with Fructose co-treated with Glucose co-treated with 2,4-Dichlorophenoxyacetic Acid] results in increased expression of ISM2 mRNA (PMID 37567420)
- [Lipopolysaccharides co-treated with 2,4-Dichlorophenoxyacetic Acid] results in increased expression of ITGB1 mRNA (PMID 33865415)
- [Lipopolysaccharides co-treated with 2,4-Dichlorophenoxyacetic Acid] results in increased expression of ITGB1 protein (PMID 33865415)
- [lard co-treated with Cholesterol, Dietary co-treated with Dietary Sucrose co-treated with Fructose co-treated with Glucose co-treated with 2,4-Dichlorophenoxyacetic Acid] results in increased expression of KCNIP2 mRNA (PMID 37567420)
- [lard co-treated with Cholesterol, Dietary co-treated with Dietary Sucrose co-treated with Fructose co-treated with Glucose co-treated with 2,4-Dichlorophenoxyacetic Acid] results in decreased expression of KCNMA1 mRNA (PMID 37567420)
- [lard co-treated with Cholesterol, Dietary co-treated with Dietary Sucrose co-treated with Fructose co-treated with Glucose co-treated with 2,4-Dichlorophenoxyacetic Acid] results in decreased expression of KRT20 mRNA (PMID 37567420)
- [lard co-treated with Cholesterol, Dietary co-treated with Dietary Sucrose co-treated with Fructose co-treated with Glucose co-treated with 2,4-Dichlorophenoxyacetic Acid] results in increased expression of LAX1 mRNA (PMID 37567420)
- [lard co-treated with Cholesterol, Dietary co-treated with Dietary Sucrose co-treated with Fructose co-treated with Glucose co-treated with 2,4-Dichlorophenoxyacetic Acid] results in decreased expression of LCA5L mRNA (PMID 37567420)
- [lard co-treated with Cholesterol, Dietary co-treated with Dietary Sucrose co-treated with Fructose co-treated with Glucose co-treated with 2,4-Dichlorophenoxyacetic Acid] results in decreased expression of LIN7B mRNA (PMID 37567420)
- [lard co-treated with Cholesterol, Dietary co-treated with Dietary Sucrose co-treated with Fructose co-treated with Glucose co-treated with 2,4-Dichlorophenoxyacetic Acid] results in decreased expression of LLCFC1 mRNA (PMID 37567420)
- [lard co-treated with Cholesterol, Dietary co-treated with Dietary Sucrose co-treated with Fructose co-treated with Glucose co-treated with 2,4-Dichlorophenoxyacetic Acid] results in decreased expression of LRCH4 mRNA (PMID 37567420)
- [lard co-treated with Cholesterol, Dietary co-treated with Dietary Sucrose co-treated with Fructose co-treated with Glucose co-treated with 2,4-Dichlorophenoxyacetic Acid] results in decreased expression of LRRTM1 mRNA (PMID 37567420)
- [lard co-treated with Cholesterol, Dietary co-treated with Dietary Sucrose co-treated with Fructose co-treated with Glucose co-treated with 2,4-Dichlorophenoxyacetic Acid] results in decreased expression of MAOB mRNA (PMID 37567420)
- lycium barbarum polysaccharide inhibits the reaction [2,4-Dichlorophenoxyacetic Acid affects the localization of MAP1LC3B protein] (PMID 35099110)
- lycium barbarum polysaccharide inhibits the reaction [2,4-Dichlorophenoxyacetic Acid results in decreased expression of MAP1LC3B mRNA] (PMID 35099110)
- NLRP3 protein promotes the reaction [2,4-Dichlorophenoxyacetic Acid results in decreased expression of MAP1LC3B mRNA] (PMID 35099110)
- [lard co-treated with Cholesterol, Dietary co-treated with Dietary Sucrose co-treated with Fructose co-treated with Glucose co-treated with 2,4-Dichlorophenoxyacetic Acid] results in decreased expression of MIR6407 mRNA (PMID 37567420)
- [lard co-treated with Cholesterol, Dietary co-treated with Dietary Sucrose co-treated with Fructose co-treated with Glucose co-treated with 2,4-Dichlorophenoxyacetic Acid] results in decreased expression of MIR7085 mRNA (PMID 37567420)
